rRNA processing in the nucleus and cytosol

Organism: Homo sapiens
Source: Reactome R-HSA-8868773; GO: rRNA processing (GO:0006364)

Part of: rRNA processing
Child pathways:
- Major pathway of rRNA processing in the nucleolus and cytosol
- rRNA modification in the nucleus and cytosol

Each eukaryotic cytosolic ribosome contains 4 molecules of RNA: 28S rRNA (25S rRNA in yeast), 5.8S rRNA, and 5S rRNA in the 60S subunit and 18S rRNA in the 40S subunit. The 18S rRNA, 5.8S rRNA, and 28S rRNA are produced by endonucleolytic and exonucleolytic processing of a single 47S precursor (pre-rRNA) (reviewed in Henras et al. 2015). Transcription of ribosomal RNA genes, processing of pre-rRNA, modification of nucleotide residues within the rRNA, and assembly of precursor 60S and 40S subunits occur predominantly in the nucleolus (reviewed in Hernandez-Verdun et al. 2010, Boschi-Muller and Motorin 2013), with a few late reactions occurring in the cytosol.
Evidence (PubMed): 24490730, 25346433, 21956940

Genes (sub-pathways included) (199): BMS1, BOP1, BUD23, BYSL, C1D, CSNK1D, CSNK1E, DCAF13, DDX21, DDX47, DDX49, DDX52, DHX37, DIMT1, DIS3, DKC1, EBNA1BP2, EMG1, ERI1, EXOSC1, EXOSC10, EXOSC2, EXOSC3, EXOSC4, EXOSC5, EXOSC6, EXOSC7, EXOSC8, EXOSC9, FAU, FBL, FCF1, FTSJ3, GAR1, GNL3, HEATR1, IMP3, IMP4, ISG20L2, J01866, KRR1, LAS1L, LTV1, M11167, MPHOSPH10, MPHOSPH6, MTREX, NAT10, NHP2, NIP7, NOB1, NOC4L, NOL11, NOL12, NOL6, NOL9, NOP10, NOP14, NOP2, NOP56, NOP58, NUCLEOLIN, PDCD11, PELP1, PES1, PNO1, PWP2, RBM28, RCL1, RIOK1, RIOK2, RIOK3, RNA45S5, RPL10, RPL10A, RPL10L, RPL11, RPL12, RPL13, RPL13A, RPL14, RPL15, RPL17, RPL18, RPL18A, RPL19, RPL21, RPL22, RPL22L1, RPL23, RPL23A, RPL24, RPL26, RPL26L1, RPL27, RPL27A, RPL28, RPL29, RPL3, RPL30, RPL31, RPL32, RPL34, RPL35, RPL35A, RPL36, RPL36A, RPL36AL, RPL37, RPL37A, RPL38, RPL39, RPL39L, RPL3L, RPL4, RPL41, RPL5, RPL6, RPL7, RPL7A, RPL8, RPL9, RPLP0, RPLP1, RPLP2, RPP14, RPP21, RPP25, RPP30, RPP38, RPP40, RPS10, RPS11, RPS12, RPS13, RPS14, RPS15, RPS15A, RPS16, RPS17, RPS18, RPS19, RPS2, RPS20, RPS21, RPS23, RPS24, RPS25, RPS26, RPS27, RPS27A, RPS27L, RPS28, RPS29, RPS3, RPS3A, RPS4X, RPS4Y1, RPS4Y2, RPS5, RPS6, RPS7, RPS8, RPS9, RPSA, RRP1, RRP36, RRP7A, RRP9, SENP3, SNORD3A, SNU13, TBL3, TEX10, THUMPD1, TRMT112, TSR1, TSR3, UBA52, UTP11, UTP14A, UTP14C, UTP15, UTP18, UTP20, UTP25, UTP3, UTP4, UTP6, V00589, WDR12, WDR18, WDR3, WDR36, WDR43, WDR46, WDR75, X03205, XRN2